Regulon: fep1 regulon
Species: Schizosaccharomyces pombe
Database: Gene Ontology annotations (PomBase)
Regulator gene: SPAC23E2.01, Fe-sensing transcription factor Fep1

Repressed targets (10):
- shu1 (SPAC1F8.02c), protein Shu1: target of RNA polymerase II cis-regulatory region sequence-specific DNA binding, high-throughput direct assay, PMID 40015273; target of DNA-binding transcription repressor activity, RNA polymerase II-specific, direct assay, PMID 25733668
- str3 (SPAC1F8.03c), siderophore-Fe(3+) transporter Str3: target of RNA polymerase II cis-regulatory region sequence-specific DNA binding, high-throughput direct assay, PMID 40015273; target of DNA-binding transcription repressor activity, RNA polymerase II-specific, mutant phenotype, PMID 12888492
- str1 (SPBC4F6.09), siderophore-Fe(3+) transporter Str1: target of RNA polymerase II cis-regulatory region sequence-specific DNA binding, high-throughput direct assay, PMID 40015273; target of DNA-binding transcription repressor activity, RNA polymerase II-specific, mutant phenotype, PMID 12888492
- str2 (SPCC61.01c), siderophore-Fe(3+) transporter Str2: target of RNA polymerase II cis-regulatory region sequence-specific DNA binding, high-throughput direct assay, PMID 40015273; target of DNA-binding transcription repressor activity, RNA polymerase II-specific, mutant phenotype, PMID 12888492
- fio1 (SPAC1F7.08), Fe transporter/Cu oxidase Fio1: target of DNA-binding transcription repressor activity, RNA polymerase II-specific, mutant phenotype, during or as part of cellular response to iron ion, negative regulation of transcription by RNA polymerase II, PMID 11956219; target of DNA-binding transcription repressor activity, RNA polymerase II-specific, mutant phenotype, PMID 12888492; target of DNA-binding transcription repressor activity, RNA polymerase II-specific, direct assay, PMID 25733668
- fip1 (SPAC1F7.07c), Fe permease Fip1: target of DNA-binding transcription repressor activity, RNA polymerase II-specific, mutant phenotype, PMID 12888492
- php4 (SPBC16E9.01c), CCAAT-binding factor complex repressor Php4: target of DNA-binding transcription repressor activity, RNA polymerase II-specific, direct assay, during or as part of cellular response to iron ion starvation, negative regulation of transcription by RNA polymerase II, PMID 16963626
- abc3 (SPBC359.05), multi drug resistance-associated protein abc3: target of DNA-binding transcription repressor activity, RNA polymerase II-specific, direct assay, during or as part of cellular response to iron ion, PMID 19915076
- sib1 (SPAC23G3.02c), ferrichrome synthetase Sib1: target of DNA-binding transcription repressor activity, RNA polymerase II-specific, mutant phenotype, during or as part of negative regulation of ferrichrome biosynthetic process, PMID 20435771
- sib2 (SPAC23G3.03), ornithine N5 monooxygenase: target of DNA-binding transcription repressor activity, RNA polymerase II-specific, mutant phenotype, during or as part of negative regulation of ferrichrome biosynthetic process, PMID 20435771

Targets with no stated sign (150):
- psu1 (SPAC1002.13c), beta-glucosidase Psu1: target of RNA polymerase II cis-regulatory region sequence-specific DNA binding, high-throughput direct assay, PMID 40015273
- SPOM_SPAC1002.20 (SPAC1002.20), uncharacterized protein: target of RNA polymerase II cis-regulatory region sequence-specific DNA binding, high-throughput direct assay, PMID 40015273
- pta1 (SPAC1071.01c), cleavage and polyadenylation specificity factor complex subunit Pta1: target of RNA polymerase II cis-regulatory region sequence-specific DNA binding, high-throughput direct assay, PMID 40015273
- mms19 (SPAC1071.02), TFIIH regulator Mms19: target of RNA polymerase II cis-regulatory region sequence-specific DNA binding, high-throughput direct assay, PMID 40015273
- SPOM_SPAC11D3.18C (SPAC11D3.18c), carboxylic acid transmembrane transporter: target of RNA polymerase II cis-regulatory region sequence-specific DNA binding, high-throughput direct assay, PMID 40015273
- SPOM_SPAC14C4.10C (SPAC14C4.10c), Nudix family hydrolase: target of RNA polymerase II cis-regulatory region sequence-specific DNA binding, high-throughput direct assay, PMID 40015273
- vtc2 (SPAC14C4.11), polyphosphate synthetase: target of RNA polymerase II cis-regulatory region sequence-specific DNA binding, high-throughput direct assay, PMID 40015273
- sfp1 (SPAC16.05c), transcription factor Sfp1: target of RNA polymerase II cis-regulatory region sequence-specific DNA binding, high-throughput direct assay, PMID 40015273
- SPOM_SPAC17C9.11C (SPAC17C9.11c), zf-C2H2 type zinc finger protein/UBA domain protein: target of RNA polymerase II cis-regulatory region sequence-specific DNA binding, high-throughput direct assay, PMID 40015273
- scs22 (SPAC17C9.12), VAMP/synaptobrevin-associated protein family protein: target of RNA polymerase II cis-regulatory region sequence-specific DNA binding, high-throughput direct assay, PMID 40015273
- cut8 (SPAC17C9.13c), nuclear proteasome tethering factor Cut8: target of RNA polymerase II cis-regulatory region sequence-specific DNA binding, high-throughput direct assay, PMID 40015273
- mra1 (SPAC18G6.07c), 18S rRNA pseudouridine methyltransferase Mra1: target of RNA polymerase II cis-regulatory region sequence-specific DNA binding, high-throughput direct assay, PMID 40015273
- rps3001 (SPAC19B12.04), 40S ribosomal protein eS30: target of RNA polymerase II cis-regulatory region sequence-specific DNA binding, high-throughput direct assay, PMID 40015273
- SPOM_SPAC19G12.09 (SPAC19G12.09), NADH/NADPH-dependent indole-3-acetaldehyde reductase AKR3C2: target of RNA polymerase II cis-regulatory region sequence-specific DNA binding, high-throughput direct assay, PMID 40015273
- cpy1 (SPAC19G12.10c), vacuolar carboxypeptidase Y: target of RNA polymerase II cis-regulatory region sequence-specific DNA binding, high-throughput direct assay, PMID 40015273
- rps102 (SPAC22H12.04c), 40S ribosomal protein eS1: target of RNA polymerase II cis-regulatory region sequence-specific DNA binding, high-throughput direct assay, PMID 40015273
- dap1 (SPAC25B8.01), cytochrome P450 regulator Dap1: target of RNA polymerase II cis-regulatory region sequence-specific DNA binding, high-throughput direct assay, PMID 40015273
- sds3 (SPAC25B8.02), Clr6 and Rpd3L histone deacetylase complex subunit Sds3: target of RNA polymerase II cis-regulatory region sequence-specific DNA binding, high-throughput direct assay, PMID 40015273
- psd2 (SPAC25B8.03), phosphatidylserine decarboxylase Psd2: target of RNA polymerase II cis-regulatory region sequence-specific DNA binding, high-throughput direct assay, PMID 40015273
- SPOM_SPAC25B8.12C (SPAC25B8.12c), nucleotide-sugar phosphatase: target of RNA polymerase II cis-regulatory region sequence-specific DNA binding, high-throughput direct assay, PMID 40015273
- his1 (SPAC25G10.05c), ATP phosphoribosyltransferase: target of RNA polymerase II cis-regulatory region sequence-specific DNA binding, high-throughput direct assay, PMID 40015273
- rps2801 (SPAC25G10.06), 40S ribosomal protein eS28: target of RNA polymerase II cis-regulatory region sequence-specific DNA binding, high-throughput direct assay, PMID 40015273
- pyp1 (SPAC26F1.10c), protein tyrosine phosphatase Pyp1: target of RNA polymerase II cis-regulatory region sequence-specific DNA binding, high-throughput direct assay, PMID 40015273
- SPOM_SPAC26H5.07C (SPAC26H5.07c), seven transmembrane receptor protein: target of RNA polymerase II cis-regulatory region sequence-specific DNA binding, high-throughput direct assay, PMID 40015273
- tif51 (SPAC26H5.10c), translation elongation factor eIF5A: target of RNA polymerase II cis-regulatory region sequence-specific DNA binding, high-throughput direct assay, PMID 40015273
- mug56 (SPAC26H5.11), spore wall assembly protein: target of RNA polymerase II cis-regulatory region sequence-specific DNA binding, high-throughput direct assay, PMID 40015273
- SPOM_SPAC27E2.11C (SPAC27E2.11c), Schizosaccharomyces specific protein: target of RNA polymerase II cis-regulatory region sequence-specific DNA binding, high-throughput direct assay, PMID 40015273
- rds1 (SPAC343.12), protein rds1: target of RNA polymerase II cis-regulatory region sequence-specific DNA binding, high-throughput direct assay, PMID 40015273
- SPOM_SPAC343.20 (SPAC343.20), uncharacterized protein: target of RNA polymerase II cis-regulatory region sequence-specific DNA binding, high-throughput direct assay, PMID 40015273
- SPOM_SPAC3H5.11 (SPAC3H5.11), NAD/NADH kinase: target of RNA polymerase II cis-regulatory region sequence-specific DNA binding, high-throughput direct assay, PMID 40015273
- SPOM_SPAC56F8.15 (SPAC56F8.15), uncharacterized protein: target of RNA polymerase II cis-regulatory region sequence-specific DNA binding, high-throughput direct assay, PMID 40015273
- dgc1 (SPAC5H10.01), D-glutamate cyclase: target of RNA polymerase II cis-regulatory region sequence-specific DNA binding, high-throughput direct assay, PMID 40015273
- acp2 (SPAC631.01c), F-actin-capping protein beta subunit acp2: target of RNA polymerase II cis-regulatory region sequence-specific DNA binding, high-throughput direct assay, PMID 40015273
- bdf2 (SPAC631.02), bromodomain-containing protein: target of RNA polymerase II cis-regulatory region sequence-specific DNA binding, high-throughput direct assay, PMID 40015273
- bet3 (SPAC644.18c), TRAPP complex subunit Bet3: target of RNA polymerase II cis-regulatory region sequence-specific DNA binding, high-throughput direct assay, PMID 40015273
- cpc2 (SPAC6B12.15), 40S ribosomal protein RACK1: target of RNA polymerase II cis-regulatory region sequence-specific DNA binding, high-throughput direct assay, PMID 40015273
- rax2 (SPAC6F6.06c), cell polarity factor Rax2: target of RNA polymerase II cis-regulatory region sequence-specific DNA binding, high-throughput direct assay, PMID 40015273
- rps13 (SPAC6F6.07c), 40S ribosomal protein uS15: target of RNA polymerase II cis-regulatory region sequence-specific DNA binding, high-throughput direct assay, PMID 40015273
- SPOM_SPAC9E9.04 (SPAC9E9.04), bcap family protein: target of RNA polymerase II cis-regulatory region sequence-specific DNA binding, high-throughput direct assay, PMID 40015273
- sor1 (SPAC9E9.05), sororin: target of RNA polymerase II cis-regulatory region sequence-specific DNA binding, high-throughput direct assay, PMID 40015273
- SPOM_SPACUNK4.15 (SPACUNK4.15), 2',3'-cyclic-nucleotide 3'-phosphodiesterase: target of RNA polymerase II cis-regulatory region sequence-specific DNA binding, high-throughput direct assay, PMID 40015273
- sup3 (SPATRNASER.03), tRNA-Ser: target of RNA polymerase II cis-regulatory region sequence-specific DNA binding, high-throughput direct assay, PMID 40015273
- SPOM_SPATRNATYR.01 (SPATRNATYR.01), tRNA-Tyr: target of RNA polymerase II cis-regulatory region sequence-specific DNA binding, high-throughput direct assay, PMID 40015273
- rsv2 (SPBC1105.14), DNA-binding transcription factor Rsv2: target of RNA polymerase II cis-regulatory region sequence-specific DNA binding, high-throughput direct assay, PMID 40015273
- ubc4 (SPBC119.02), ubiquitin-conjugating enzyme Ubc4: target of RNA polymerase II cis-regulatory region sequence-specific DNA binding, high-throughput direct assay, PMID 40015273
- fmd2 (SPBC1198.01), glutathione-dependent formaldehyde dehydrogenase: target of RNA polymerase II cis-regulatory region sequence-specific DNA binding, high-throughput direct assay, PMID 40015273
- imp2 (SPBC11C11.02), F-BAR domain protein Imp2: target of RNA polymerase II cis-regulatory region sequence-specific DNA binding, high-throughput direct assay, PMID 40015273
- SPOM_SPBC12C2.14C (SPBC12C2.14c), uncharacterized protein: target of RNA polymerase II cis-regulatory region sequence-specific DNA binding, high-throughput direct assay, PMID 40015273
- pgk1 (SPBC14F5.04c), phosphoglycerate kinase Pgk1: target of RNA polymerase II cis-regulatory region sequence-specific DNA binding, high-throughput direct assay, PMID 40015273
- pho841 (SPBC1683.01), inorganic phosphate transporter Pho841: target of RNA polymerase II cis-regulatory region sequence-specific DNA binding, high-throughput direct assay, PMID 40015273
- SPOM_SPBC1683.02 (SPBC1683.02), adenine/adenosine deaminase family protein: target of RNA polymerase II cis-regulatory region sequence-specific DNA binding, high-throughput direct assay, PMID 40015273
- frp1 (SPBC1683.09c), Fe(3+)-chelate reductase Frp1: target of RNA polymerase II cis-regulatory region sequence-specific DNA binding, high-throughput direct assay, PMID 40015273
- cha4 (SPBC1683.13c), transcription factor Cha4: target of RNA polymerase II cis-regulatory region sequence-specific DNA binding, high-throughput direct assay, PMID 40015273
- rps1202 (SPBC1685.02c), 40S ribosomal protein eS12: target of RNA polymerase II cis-regulatory region sequence-specific DNA binding, high-throughput direct assay, PMID 40015273
- sec11 (SPBC1685.03), signal peptidase subunit Sec11: target of RNA polymerase II cis-regulatory region sequence-specific DNA binding, high-throughput direct assay, PMID 40015273
- rps3 (SPBC16G5.14c): target of RNA polymerase II cis-regulatory region sequence-specific DNA binding, high-throughput direct assay, PMID 40015273
- tam11 (SPBC17D1.17), protein tam11: target of RNA polymerase II cis-regulatory region sequence-specific DNA binding, high-throughput direct assay, PMID 40015273
- elp5 (SPBC18E5.05c), elongator complex subunit Elp5: target of RNA polymerase II cis-regulatory region sequence-specific DNA binding, high-throughput direct assay, PMID 40015273
- rps21 (SPBC18E5.06), 40S ribosomal protein S21: target of RNA polymerase II cis-regulatory region sequence-specific DNA binding, high-throughput direct assay, PMID 40015273
- mas2 (SPBC18E5.12c), putative MPP complex alpha subunit Mas2: target of RNA polymerase II cis-regulatory region sequence-specific DNA binding, high-throughput direct assay, PMID 40015273
- mti3 (SPBC18E5.13), mitochondrial translation initiation factor: target of RNA polymerase II cis-regulatory region sequence-specific DNA binding, high-throughput direct assay, PMID 40015273
- mug124 (SPBC19C2.06c), protein mug124: target of RNA polymerase II cis-regulatory region sequence-specific DNA binding, high-throughput direct assay, PMID 40015273
- fba1 (SPBC19C2.07), fructose-bisphosphate aldolase Fba1: target of RNA polymerase II cis-regulatory region sequence-specific DNA binding, high-throughput direct assay, PMID 40015273
- prp38 (SPBC19C2.08), U4/U5/U6 small nuclear ribonucleoprotein complex subunit PRP38: target of RNA polymerase II cis-regulatory region sequence-specific DNA binding, high-throughput direct assay, PMID 40015273
- clg1 (SPBC1D7.03), cyclin Clg1: target of RNA polymerase II cis-regulatory region sequence-specific DNA binding, high-throughput direct assay, PMID 40015273
- erg32 (SPBC27B12.03c), C-5 sterol desaturase Erg32: target of RNA polymerase II cis-regulatory region sequence-specific DNA binding, high-throughput direct assay, PMID 40015273
- rpl8 (SPBC29A3.04), 60S ribosomal protein eL8: target of RNA polymerase II cis-regulatory region sequence-specific DNA binding, high-throughput direct assay, PMID 40015273
- vps71 (SPBC29A3.05), Swr1 complex histone chaperone module subunit Vps71: target of RNA polymerase II cis-regulatory region sequence-specific DNA binding, high-throughput direct assay, PMID 40015273
- git5 (SPBC32H8.07), G protein beta subunit Git5: target of RNA polymerase II cis-regulatory region sequence-specific DNA binding, high-throughput direct assay, PMID 40015273
- ctf1 (SPBC3B9.11c), cleavage and polyadenylation specificity factor complex subunit Ctf1: target of RNA polymerase II cis-regulatory region sequence-specific DNA binding, high-throughput direct assay, PMID 40015273
- trs23 (SPBC3B9.12), TRAPP complex subunit Trs23: target of RNA polymerase II cis-regulatory region sequence-specific DNA binding, high-throughput direct assay, PMID 40015273
- rpp102 (SPBC3B9.13c), ribosomal protein P1: target of RNA polymerase II cis-regulatory region sequence-specific DNA binding, high-throughput direct assay, PMID 40015273
- ght2 (SPBC4B4.08), plasma membrane glucose/fructose:proton symporter Ght2: target of RNA polymerase II cis-regulatory region sequence-specific DNA binding, high-throughput direct assay, PMID 40015273
- clu1 (SPBC530.06c), protein Clu1: target of RNA polymerase II cis-regulatory region sequence-specific DNA binding, high-throughput direct assay, PMID 40015273
- pdf1 (SPBC530.12c), palmitoyl protein thioesterase/ dolichol pyrophosphate phosphatase fusion protein Pdf1: target of RNA polymerase II cis-regulatory region sequence-specific DNA binding, high-throughput direct assay, PMID 40015273
- tcg1 (SPBC660.11), single-stranded telomeric-binding protein Tgc1: target of RNA polymerase II cis-regulatory region sequence-specific DNA binding, high-throughput direct assay, PMID 40015273
- SPOM_SPBC887.16 (SPBC887.16), uncharacterized protein: target of RNA polymerase II cis-regulatory region sequence-specific DNA binding, high-throughput direct assay, PMID 40015273
- SPOM_SPBC887.17 (SPBC887.17), transmembrane transporter: target of RNA polymerase II cis-regulatory region sequence-specific DNA binding, high-throughput direct assay, PMID 40015273
- frp2 (SPBC947.05c), ferric-chelate reductase Frp2: target of RNA polymerase II cis-regulatory region sequence-specific DNA binding, high-throughput direct assay, PMID 40015273
- SPOM_SPBC947.06C (SPBC947.06c), spermidine family transporter: target of RNA polymerase II cis-regulatory region sequence-specific DNA binding, high-throughput direct assay, PMID 40015273
- rrp1402 (SPBC947.07), ribosome biogenesis protein Rrp14-C: target of RNA polymerase II cis-regulatory region sequence-specific DNA binding, high-throughput direct assay, PMID 40015273
- alp5 (SPBP23A10.08), chromatin-remodeling complex subunit Arp4: target of RNA polymerase II cis-regulatory region sequence-specific DNA binding, high-throughput direct assay, PMID 40015273
- mpe1 (SPBP8B7.15c), RBBP6 family ubiquitin-protein ligase E3: target of RNA polymerase II cis-regulatory region sequence-specific DNA binding, high-throughput direct assay, PMID 40015273
- dps1 (SPBPJ4664.01), decaprenyl diphosphate synthase subunit Dps1: target of RNA polymerase II cis-regulatory region sequence-specific DNA binding, high-throughput direct assay, PMID 40015273
- SPOM_SPCC1235.01 (SPCC1235.01), uncharacterized protein: target of RNA polymerase II cis-regulatory region sequence-specific DNA binding, high-throughput direct assay, PMID 40015273
- SPOM_SPCC132.05C (SPCC132.05c), pseudo: target of RNA polymerase II cis-regulatory region sequence-specific DNA binding, high-throughput direct assay, PMID 40015273
- fil1 (SPCC1393.08), zf-GATA type transcription factor: target of RNA polymerase II cis-regulatory region sequence-specific DNA binding, high-throughput direct assay, PMID 40015273
- lsc2 (SPCC1620.08), succinate-CoA ligase beta subunit Lsc2: target of RNA polymerase II cis-regulatory region sequence-specific DNA binding, high-throughput direct assay, PMID 40015273
- SPOM_SPCC1672.01 (SPCC1672.01), histidinol-phosphatase: target of RNA polymerase II cis-regulatory region sequence-specific DNA binding, high-throughput direct assay, PMID 40015273
- atg20 (SPCC16A11.08), sorting nexin Atg20: target of RNA polymerase II cis-regulatory region sequence-specific DNA binding, high-throughput direct assay, PMID 40015273
- ssa2 (SPCC1739.13), heat shock protein Ssa2: target of RNA polymerase II cis-regulatory region sequence-specific DNA binding, high-throughput direct assay, PMID 40015273
- pre10 (SPCC1795.04c), proteasome core particle subunit alpha 7 Pre10: target of RNA polymerase II cis-regulatory region sequence-specific DNA binding, high-throughput direct assay, PMID 40015273
- map2 (SPCC1795.06), P-factor pheromone Map2: target of RNA polymerase II cis-regulatory region sequence-specific DNA binding, high-throughput direct assay, PMID 40015273
- bgs4 (SPCC1840.02c), cell wall and secondary septum 1,6 branched 1,3-beta-glucan synthase catalytic subunit Bgs4: target of RNA polymerase II cis-regulatory region sequence-specific DNA binding, high-throughput direct assay, PMID 40015273
- prp45 (SPCC188.11), mRNA splicing protein Prp45: target of RNA polymerase II cis-regulatory region sequence-specific DNA binding, high-throughput direct assay, PMID 40015273
- SPOM_SPCC188.14 (SPCC188.14), uncharacterized protein: target of RNA polymerase II cis-regulatory region sequence-specific DNA binding, high-throughput direct assay, PMID 40015273
- cyc1 (SPCC191.07), cytochrome c: target of RNA polymerase II cis-regulatory region sequence-specific DNA binding, high-throughput direct assay, PMID 40015273
- lto1 (SPCC191.08), ribosome biogenesis protein Lto1: target of RNA polymerase II cis-regulatory region sequence-specific DNA binding, high-throughput direct assay, PMID 40015273
- ret2 (SPCC285.08), coatomer delta subunit Ret2: target of RNA polymerase II cis-regulatory region sequence-specific DNA binding, high-throughput direct assay, PMID 40015273
- pmp20 (SPCC330.06c), thioredoxin-related chaperone Pmp20: target of RNA polymerase II cis-regulatory region sequence-specific DNA binding, high-throughput direct assay, PMID 40015273
- new25 (SPCC330.21), protein new25: target of RNA polymerase II cis-regulatory region sequence-specific DNA binding, high-throughput direct assay, PMID 40015273
- efm2 (SPCC338.11c), methyltransferase Rrg1: target of RNA polymerase II cis-regulatory region sequence-specific DNA binding, high-throughput direct assay, PMID 40015273
- pbi2 (SPCC338.12), proteinase B inhibitor Pbi2: target of RNA polymerase II cis-regulatory region sequence-specific DNA binding, high-throughput direct assay, PMID 40015273
- cog4 (SPCC338.13), COG complex subunit Cog4: target of RNA polymerase II cis-regulatory region sequence-specific DNA binding, high-throughput direct assay, PMID 40015273
- SPOM_SPCC417.15 (SPCC417.15), uncharacterized protein: target of RNA polymerase II cis-regulatory region sequence-specific DNA binding, high-throughput direct assay, PMID 40015273
- SPOM_SPCC417.16 (SPCC417.16), NADH:ubiquinone reductase complex subunit: target of RNA polymerase II cis-regulatory region sequence-specific DNA binding, high-throughput direct assay, PMID 40015273
- tpx1 (SPCC576.03c), thioredoxin peroxidase Tpx1: target of RNA polymerase II cis-regulatory region sequence-specific DNA binding, high-throughput direct assay, PMID 40015273
- spt3 (SPCC61.02), SAGA complex subunit Spt3: target of RNA polymerase II cis-regulatory region sequence-specific DNA binding, high-throughput direct assay, PMID 40015273
- gdh1 (SPCC622.12c), NADP-specific glutamate dehydrogenase Gdh1: target of RNA polymerase II cis-regulatory region sequence-specific DNA binding, high-throughput direct assay, PMID 40015273
- rpl39 (SPCC663.04), 60S ribosomal protein eL39 RPL39: target of RNA polymerase II cis-regulatory region sequence-specific DNA binding, high-throughput direct assay, PMID 40015273
- wtf15 (SPCC663.17), wtf element Wtf15: target of RNA polymerase II cis-regulatory region sequence-specific DNA binding, high-throughput direct assay, PMID 40015273
- ctt1 (SPCC757.07c), catalase A: target of RNA polymerase II cis-regulatory region sequence-specific DNA binding, high-throughput direct assay, PMID 40015273
- SPOM_SPCC757.11C (SPCC757.11c), transporter: target of RNA polymerase II cis-regulatory region sequence-specific DNA binding, high-throughput direct assay, PMID 40015273
- bpb1 (SPCC962.06c), zinc finger-splicing factor Bpb1: target of RNA polymerase II cis-regulatory region sequence-specific DNA binding, high-throughput direct assay, PMID 40015273
- mob2 (SPCC970.04c), protein kinase activator Mob2: target of RNA polymerase II cis-regulatory region sequence-specific DNA binding, high-throughput direct assay, PMID 40015273
- rpl3601 (SPCC970.05), 60S ribosomal protein L36: target of RNA polymerase II cis-regulatory region sequence-specific DNA binding, high-throughput direct assay, PMID 40015273
- SPOM_SPCTRNAHIS.03 (SPCTRNAHIS.03), tRNA-His: target of RNA polymerase II cis-regulatory region sequence-specific DNA binding, high-throughput direct assay, PMID 40015273
- SPOM_SPCTRNAHIS.04 (SPCTRNAHIS.04), tRNA-His: target of RNA polymerase II cis-regulatory region sequence-specific DNA binding, high-throughput direct assay, PMID 40015273
- SPOM_SPNCRNA.1034 (SPNCRNA.1034), ncRNA: target of RNA polymerase II cis-regulatory region sequence-specific DNA binding, high-throughput direct assay, PMID 40015273
- SPOM_SPNCRNA.110 (SPNCRNA.110), ncRNA: target of RNA polymerase II cis-regulatory region sequence-specific DNA binding, high-throughput direct assay, PMID 40015273
- SPOM_SPNCRNA.1111 (SPNCRNA.1111), ncRNA: target of RNA polymerase II cis-regulatory region sequence-specific DNA binding, high-throughput direct assay, PMID 40015273
- SPOM_SPNCRNA.1116 (SPNCRNA.1116), ncRNA: target of RNA polymerase II cis-regulatory region sequence-specific DNA binding, high-throughput direct assay, PMID 40015273
- SPOM_SPNCRNA.1195 (SPNCRNA.1195), ncRNA: target of RNA polymerase II cis-regulatory region sequence-specific DNA binding, high-throughput direct assay, PMID 40015273
- SPOM_SPNCRNA.1218 (SPNCRNA.1218), ncRNA: target of RNA polymerase II cis-regulatory region sequence-specific DNA binding, high-throughput direct assay, PMID 40015273
- SPOM_SPNCRNA.1258 (SPNCRNA.1258), ncRNA: target of RNA polymerase II cis-regulatory region sequence-specific DNA binding, high-throughput direct assay, PMID 40015273
- SPOM_SPNCRNA.1259 (SPNCRNA.1259), ncRNA: target of RNA polymerase II cis-regulatory region sequence-specific DNA binding, high-throughput direct assay, PMID 40015273
- SPOM_SPNCRNA.1260 (SPNCRNA.1260), ncRNA: target of RNA polymerase II cis-regulatory region sequence-specific DNA binding, high-throughput direct assay, PMID 40015273
- rrk1 (SPNCRNA.128), ncRNA: target of RNA polymerase II cis-regulatory region sequence-specific DNA binding, high-throughput direct assay, PMID 40015273
- SPOM_SPNCRNA.1382 (SPNCRNA.1382), ncRNA: target of RNA polymerase II cis-regulatory region sequence-specific DNA binding, high-throughput direct assay, PMID 40015273
- SPOM_SPNCRNA.1386 (SPNCRNA.1386), ncRNA: target of RNA polymerase II cis-regulatory region sequence-specific DNA binding, high-throughput direct assay, PMID 40015273
- SPOM_SPNCRNA.139 (SPNCRNA.139), ncRNA: target of RNA polymerase II cis-regulatory region sequence-specific DNA binding, high-throughput direct assay, PMID 40015273
- SPOM_SPNCRNA.1435 (SPNCRNA.1435), ncRNA: target of RNA polymerase II cis-regulatory region sequence-specific DNA binding, high-throughput direct assay, PMID 40015273
- prl16 (SPNCRNA.16), ncRNA: target of RNA polymerase II cis-regulatory region sequence-specific DNA binding, high-throughput direct assay, PMID 40015273
- SPOM_SPNCRNA.1611 (SPNCRNA.1611), ncRNA: target of RNA polymerase II cis-regulatory region sequence-specific DNA binding, high-throughput direct assay, PMID 40015273
- SPOM_SPNCRNA.1617 (SPNCRNA.1617), ncRNA: target of RNA polymerase II cis-regulatory region sequence-specific DNA binding, high-throughput direct assay, PMID 40015273
- SPOM_SPNCRNA.1683 (SPNCRNA.1683), ncRNA: target of RNA polymerase II cis-regulatory region sequence-specific DNA binding, high-throughput direct assay, PMID 40015273
- prl32 (SPNCRNA.32), ncRNA: target of RNA polymerase II cis-regulatory region sequence-specific DNA binding, high-throughput direct assay, PMID 40015273
- SPOM_SPNCRNA.453 (SPNCRNA.453), ncRNA: target of RNA polymerase II cis-regulatory region sequence-specific DNA binding, high-throughput direct assay, PMID 40015273
- snR48 (SPNCRNA.497), ncRNA: target of RNA polymerase II cis-regulatory region sequence-specific DNA binding, high-throughput direct assay, PMID 40015273
- prl53 (SPNCRNA.53), ncRNA: target of RNA polymerase II cis-regulatory region sequence-specific DNA binding, high-throughput direct assay, PMID 40015273
- SPOM_SPNCRNA.565 (SPNCRNA.565), ncRNA: target of RNA polymerase II cis-regulatory region sequence-specific DNA binding, high-throughput direct assay, PMID 40015273
- SPOM_SPNCRNA.604 (SPNCRNA.604), ncRNA: target of RNA polymerase II cis-regulatory region sequence-specific DNA binding, high-throughput direct assay, PMID 40015273
- SPOM_SPNCRNA.605 (SPNCRNA.605), ncRNA: target of RNA polymerase II cis-regulatory region sequence-specific DNA binding, high-throughput direct assay, PMID 40015273
- SPNCRNA.7334: target of RNA polymerase II cis-regulatory region sequence-specific DNA binding, high-throughput direct assay, PMID 40015273
- SPOM_SPNCRNA.826 (SPNCRNA.826), ncRNA: target of RNA polymerase II cis-regulatory region sequence-specific DNA binding, high-throughput direct assay, PMID 40015273
- srp7 (SPNCRNA.98), ncRNA: target of RNA polymerase II cis-regulatory region sequence-specific DNA binding, high-throughput direct assay, PMID 40015273
- SPOM_SPNCRNA.988 (SPNCRNA.988), ncRNA: target of RNA polymerase II cis-regulatory region sequence-specific DNA binding, high-throughput direct assay, PMID 40015273
- SPOM_SPRRNA.20 (SPRRNA.20), 5S ribosomal RNA: target of RNA polymerase II cis-regulatory region sequence-specific DNA binding, high-throughput direct assay, PMID 40015273
- snoU24b (SPSNORNA.11), ncRNA: target of RNA polymerase II cis-regulatory region sequence-specific DNA binding, high-throughput direct assay, PMID 40015273
- snr79 (SPSNORNA.54), ncRNA: target of RNA polymerase II cis-regulatory region sequence-specific DNA binding, high-throughput direct assay, PMID 40015273
